Cancer patients and targeted therapy during COVID‐19 pandemic: A descriptive case series study
Cancer patients and targeted therapy during COVID‐19 pandemic: A descriptive case series study. Kasra Khodadadi, et al. Clin Case Rep. 2022 Oct;10(10):e6392. PMC9576967, F1

COVID‐19 activates the cytokine release pathway through the ACEII receptor, Ibratinib, Nivolumab, and Ruxolitinib inhibit cytokine through the inhibit of BTK, PD‐L1 and JAK2 receptor, respectively. ACEII, angiotensin‐converting enzyme II; BTK, Bruton's tyrosine kinase; JAK2, Janus Kinase II; PD‐L1, Programmed death‐ligand 1.
